microRNA: hsa-let-7c*
Species: Homo sapiens
Database: miRTarBase
Content: experimentally tested microRNA to target interactions; genes are those of the organism named

Weak evidence from CLASH, PMID 23622248 (2):
ATP6V1F, NMNAT2
